# Verapamil hydrochloride (JP18/USP)
KEGG drug D00619
Also called: Calan (TN); Covera-hs (TN); Vasolan (TN); Verelan (TN)

Properties
- Formula: C27H38N2O4. HCl
- Exact mass: 490.2598
- Mol weight: 491.06

Efficacy
- Antiarrhythmic, Vasodilator, Calcium channel blocker

Diseases
- Hypertension
- Angina
- Atrial flutter

Targets
- CACNA1-L

Pathways of the targets
- MAPK signaling pathway (hsa04010)
- Calcium signaling pathway (hsa04020)
- Cardiac muscle contraction (hsa04260)
- Vascular smooth muscle contraction (hsa04270)

Metabolism
- Enzyme: CYP3A4
- Transporter: ABCB1

Interactions
- CYP inhibition: CYP3A4
- Transporter inhibition: ABCB1

Class
- Cardiovascular agent
- DG01575  Calcium channel blocker
- DG01496  Calcium channel L type blocker
- DG01653  Antiarrhythmics
- DG01807  Phenylalkylamine derivative
- Metabolizing enzyme substrate
- DG01633  CYP3A/CYP3A4 substrate
- DG02913  CYP3A4 substrate
- Metabolizing enzyme inhibitor
- DG02852  CYP3A/CYP3A4 inhibitor
- DG01522  CYP3A4 inhibitor
- Transporter substrate
- DG01665  ABCB1 substrate
- Transporter inhibitor
- DG01622  ABCB1 inhibitor

Products
- VERAPAMIL HCI (HF Acquisition Co LLC), VERAPAMIL HCI (HF Acquisition Co LLC), VERAPAMIL HYDROCHLORIDE (A-S Medication Solutions), VERAPAMIL HYDROCHLORIDE (A-S Medication Solutions), VERAPAMIL HYDROCHLORIDE (A-S Medication Solutions), VERAPAMIL HYDROCHLORIDE (A-S Medication Solutions), VERAPAMIL HYDROCHLORIDE (A-S Medication Solutions), VERAPAMIL HYDROCHLORIDE (Actavis Pharma), VERAPAMIL HYDROCHLORIDE (Amneal Pharmaceuticals LLC), VERAPAMIL HYDROCHLORIDE (Aphena Pharma Solutions - Tennessee), VERAPAMIL HYDROCHLORIDE (Aphena Pharma Solutions - Tennessee), VERAPAMIL HYDROCHLORIDE (Armas Pharmaceuticals), VERAPAMIL HYDROCHLORIDE (Armas Pharmaceuticals), VERAPAMIL HYDROCHLORIDE (AvKARE), VERAPAMIL HYDROCHLORIDE (Baxter Healthcare Corporation), VERAPAMIL HYDROCHLORIDE (Bryant Ranch Prepack), VERAPAMIL HYDROCHLORIDE (Bryant Ranch Prepack), VERAPAMIL HYDROCHLORIDE (Bryant Ranch Prepack), VERAPAMIL HYDROCHLORIDE (Bryant Ranch Prepack), VERAPAMIL HYDROCHLORIDE (Bryant Ranch Prepack), VERAPAMIL HYDROCHLORIDE (Bryant Ranch Prepack), VERAPAMIL HYDROCHLORIDE (Cadila Pharmaceuticals Limited), VERAPAMIL HYDROCHLORIDE (Caplin Steriles Limited), VERAPAMIL HYDROCHLORIDE (Chartwell RX), VERAPAMIL HYDROCHLORIDE (Chartwell RX), VERAPAMIL HYDROCHLORIDE (Eugia US LLC), VERAPAMIL HYDROCHLORIDE (FRESENIUS KABI USA), VERAPAMIL HYDROCHLORIDE (Gland Pharma Limited), VERAPAMIL HYDROCHLORIDE (Glenmark Pharmaceuticals), VERAPAMIL HYDROCHLORIDE (Golden State Medical Supply), VERAPAMIL HYDROCHLORIDE (HF Acquisition Co LLC), VERAPAMIL HYDROCHLORIDE (HF Acquisition Co LLC), VERAPAMIL HYDROCHLORIDE (HF Acquisition Co. LLC), VERAPAMIL HYDROCHLORIDE (Henry Schein), VERAPAMIL HYDROCHLORIDE (Henry Schein), VERAPAMIL HYDROCHLORIDE (Henry Schein), VERAPAMIL HYDROCHLORIDE (Heritage Pharmaceuticals Inc. d/b/a Avet Pharmaceuticals), VERAPAMIL HYDROCHLORIDE (Heritage Pharmaceuticals Inc. d/b/a Avet Pharmaceuticals), VERAPAMIL HYDROCHLORIDE (Hospira), VERAPAMIL HYDROCHLORIDE (Hospira), VERAPAMIL HYDROCHLORIDE (Lifestar Pharma LLC), VERAPAMIL HYDROCHLORIDE (Medical Purchasing Solutions), VERAPAMIL HYDROCHLORIDE (Medical Purchasing Solutions), VERAPAMIL HYDROCHLORIDE (Medical Purchasing Solutions), VERAPAMIL HYDROCHLORIDE (Medical Purchasing Solutions), VERAPAMIL HYDROCHLORIDE (Medical Purchasing Solutions), VERAPAMIL HYDROCHLORIDE (Micro Labs Limited), VERAPAMIL HYDROCHLORIDE (Mylan Institutional), VERAPAMIL HYDROCHLORIDE (Mylan Pharmaceuticals), VERAPAMIL HYDROCHLORIDE (Nivagen Pharmaceuticals), VERAPAMIL HYDROCHLORIDE (NuCare Pharmaceuticals), VERAPAMIL HYDROCHLORIDE (NuCare Pharmaceuticals), VERAPAMIL HYDROCHLORIDE (NuCare Pharmaceuticals), VERAPAMIL HYDROCHLORIDE (NuCare Pharmaceuticals), VERAPAMIL HYDROCHLORIDE (NuCare Pharmaceuticals), VERAPAMIL HYDROCHLORIDE (NuCare Pharmaceuticals), VERAPAMIL HYDROCHLORIDE (NuCare Pharmaceuticals), VERAPAMIL HYDROCHLORIDE (PD-Rx Pharmaceuticals), VERAPAMIL HYDROCHLORIDE (PD-Rx Pharmaceuticals), VERAPAMIL HYDROCHLORIDE (Preferred Pharmaceuticals), VERAPAMIL HYDROCHLORIDE (Preferred Pharmaceuticals), VERAPAMIL HYDROCHLORIDE (Preferred Pharmaceuticals), VERAPAMIL HYDROCHLORIDE (Preferred Pharmaceuticals), VERAPAMIL HYDROCHLORIDE (ProPharma Distribution), VERAPAMIL HYDROCHLORIDE (Proficient Rx LP), VERAPAMIL HYDROCHLORIDE (Proficient Rx LP), VERAPAMIL HYDROCHLORIDE (Proficient Rx LP), VERAPAMIL HYDROCHLORIDE (Proficient Rx LP), VERAPAMIL HYDROCHLORIDE (REMEDYREPACK), VERAPAMIL HYDROCHLORIDE (REMEDYREPACK), VERAPAMIL HYDROCHLORIDE (Sagent Pharmaceuticals), VERAPAMIL HYDROCHLORIDE (Somerset Therapeutics), VERAPAMIL HYDROCHLORIDE (Wilshire Pharmaceuticals), VERAPAMIL HYDROCHLORIDE (Wilshire Pharmaceuticals), VERAPAMIL HYDROCHLORIDE (Zydus Lifesciences Limited), VERAPAMIL HYDROCHLORIDE (Zydus Pharmaceuticals USA), VERAPAMIL HYDROCHLORIDE (Zydus Pharmaceuticals USA)

Classification
- Anatomical Therapeutic Chemical (ATC) classification > C CARDIOVASCULAR SYSTEM > C08 CALCIUM CHANNEL BLOCKERS > C08D SELECTIVE CALCIUM CHANNEL BLOCKERS WITH DIRECT CARDIAC EFFECTS > C08DA Phenylalkylamine derivatives > C08DA01 Verapamil
- USP drug classification > Cardiovascular Agents > Antiarrhythmics > Vaughn Williams-Class IV > Verapamil
- USP drug classification > Cardiovascular Agents > Calcium Channel Blocking Agents, Nondihydropyridines > Verapamil
- Therapeutic category of drugs in Japan > 2  Agents affecting individual organs > 21  Cardiovascular agents > 212  Antiarrhythmic agents > 2129  Others
- Therapeutic category of drugs in Japan > 2  Agents affecting individual organs > 21  Cardiovascular agents > 217  Vasodilators > 2171  Coronary dilators
- Drug groups > Cardiovascular agent > DG01575  Calcium channel blocker > DG01496  Calcium channel L type blocker > DG00329  Verapamil
- Drug groups > Cardiovascular agent > DG01653  Antiarrhythmics > DG01807  Phenylalkylamine derivative > DG00329  Verapamil
- Drug groups > Metabolizing enzyme substrate > DG01633  CYP3A/CYP3A4 substrate > DG02913  CYP3A4 substrate > DG00329  Verapamil
- Drug groups > Metabolizing enzyme inhibitor > DG02852  CYP3A/CYP3A4 inhibitor > DG01522  CYP3A4 inhibitor > DG00329  Verapamil
- Drug groups > Transporter substrate > DG01665  ABCB1 substrate > DG00329  Verapamil
- Drug groups > Transporter inhibitor > DG01622  ABCB1 inhibitor > DG00329  Verapamil
- Drug classes > Cardiovascular agent > DG01653  Antiarrhythmics
- Target-based classification of drugs > Ion channels > Voltage-gated ion channels > Calcium channels > CACNA1-L
- Drugs listed in the Japanese Pharmacopoeia > Chemicals
- Drug metabolizing enzymes and transporters [br08309.html] > Drug metabolizing enzymes
- Drug metabolizing enzymes and transporters [br08309.html] > Drug transporters

Comment
- Phenylalkylamine derivative
- Therapeutic category: 2129 2171
- ATC code: C08DA01
- Chemical structure group: DG00329
- Product (DG00329): D00619<JP/US>
- Product (mixture): D10282<US>

Cross-references
- CAS: 152-11-4
- PubChem: 7847685
- ChEBI: 53188
- LigandBox: D00619
- NIKKAJI: J345.194A
